Organism: Oceanobacillus iheyensis (strain DSM 14371 / CIP 107618 / JCM 11309 / KCTC 3954 / HTE831)

Sub-pathway: O-acetyl-L-homoserine from L-homoserine
Step 1 of 1: Homoserine O-acetyltransferase, gene metAA (OB0438), UniProt Q8ET26, EC 2.3.1.31
  L-homoserine + acetyl-CoA = O-acetyl-L-homoserine + CoA [RHEA:13701]
  Location: Cytoplasm
  Evidence for the pathway: by sequence model

Pathway: L-methionine biosynthesis via de novo pathway (amino-acid biosynthesis) in Oceanobacillus iheyensis (strain DSM 14371 / CIP 107618 / JCM 11309 / KCTC 3954 / HTE831).
